Candidate Homo sapiens genes, from OCR of the figure and alias matching: PTGS2, SERPINE1, ICAM1, STAT3, MMP3, HMOX1, NOS3

Caption: Molecular docking of PD and targets. (A) The HIF‐1 signaling pathway map from the KEGG database (B) Heatmap of PD and 7 hub genes. (C) PTGS2. (D) SERPINE1. (E) ICAM‐1. (F) STAT3. (G) MMP3. (H) HMOX1. (I) NOS3
Paper: Panaxadiol Attenuates Neuronal Oxidative Stress and Apoptosis in Cerebral Ischemia/Reperfusion Injury via Regulation of the JAK3/STAT3/HIF‐1α Signaling Pathway. Jiabin Zhou, et al. CNS Neurosci Ther. 2025 Feb;31(2). PMC11831195, F3
Pathway figure: Molecular docking of PD and targets
